cyk-2 (WB:WBGene00000873)
GO-CAM causal activity model. Organism: Caenorhabditis elegans.

Annotated activities:
- WBGene00000873 acts causally upstream of or within mitotic cytokinetic process [mutant phenotype: PMID 9649522]
- WBGene00000873 acts causally upstream of or within mitotic cleavage furrow formation [mutant phenotype: PMID 9649522]
- WBGene00000873 acts causally upstream of or within embryo development ending in birth or egg hatching [mutant phenotype: PMID 9649522]